MNXR203328: 4-hydroxy-3-polyprenylbenzoate 5-hydroxylase

Reaction: 2 oxidized [2Fe-2S]-[ferredoxin] + 3,4-dihydroxy-5-(all-trans-decaprenyl)benzoate + H2O = 2 reduced [2Fe-2S]-[ferredoxin] + 4-hydroxy-3-(all-trans-decaprenyl)benzoate + O2
Not balanced or not checked.
EC numbers: 1.14.15.45 (4-hydroxy-3-polyprenylbenzoate 5-hydroxylase)

The same reaction in each source database:
- Rhea 81259: 4-hydroxy-3-(all-trans-decaprenyl)benzoate + 2 reduced [2Fe-2S]-[ferredoxin] + O2 + 2 H(+) = 3,4-dihydroxy-5-(all-trans-decaprenyl)benzoate + 2 oxidized [2Fe-2S]-[ferredoxin] + H2O
